Organism: Homo sapiens
Source: OmniPath curated transcription factor targets

Targets, with the resources that list them (1):
- ATF2 (activating transcription factor 2): KEGG

Transcription factor: PRKN (parkin RBR E3 ubiquitin protein ligase)
